Source: MetaCyc pathway diagram

Processes:
1. UDP-α-D-glucose + apigenin => H+ + UDP + vitexin
2. vitexin + UDP-β-L-rhamnose => UDP + H+ + vitexin 2''-O-β-L-rhamnoside
3. vitexin 2''-O-β-L-rhamnoside + SAM => SAH + 7-O-methylvitexin 2''-O-β-L-rhamnoside
   catalysed by: vitexin 2''-O-rhamnoside 7-O-methyltransferase
4. UDP-α-D-glucose + vitexin => H+ + vitexin 2''-O-β-D-glucoside + UDP
   catalysed by: vitexin β-glucosyltransferase (needs or is activated by Mn2+, Ca2+, Co2+, Mg2+)

This is the pathway vitexin and derivatives biosynthesis

Identifier: PWY-6015
